MNXR147097: GDP-D-mannose:NAD+ 6-oxidoreductase

Reaction: 2 NADH + 3 H(+) + GDP-alpha-D-mannuronate = GDP-alpha-D-mannose + 2 NAD(+) + H2O
Mass and charge balanced.
Compounds:
- NADH (MNXM10; chebi:57945), C21H27N7O14P2, charge -2, SMILES NC(=O)C1=CN([C@@H]2O[C@H](COP(=O)([O-])OP(=O)([O-])OC[C@H]3O[C@@H](N4C=NC5=C4N=CN=C5N)[C@H](O)[C@@H]3O)[C@@H](O)[C@H]2O)C=CC1
- H(+) (MNXM1; mnx:PROTON), H, charge 1, SMILES [H+]
- GDP-alpha-D-mannuronate (MNXM732694; chebi:84886), C16H20N5O17P2, charge -3, SMILES NC1=NC2=C(N=CN2[C@@H]2O[C@H](COP(=O)([O-])OP(=O)([O-])O[C@H]3O[C@H](C(=O)[O-])[C@@H](O)[C@H](O)[C@@H]3O)[C@@H](O)[C@H]2O)C(=O)N1
- GDP-alpha-D-mannose (MNXM1104188; chebi:57527), C16H23N5O16P2, charge -2, SMILES NC1=NC2=C(N=CN2[C@@H]2O[C@H](COP(=O)([O-])OP(=O)([O-])O[C@H]3O[C@H](CO)[C@@H](O)[C@H](O)[C@@H]3O)[C@@H](O)[C@H]2O)C(=O)N1
- NAD(+) (MNXM8; chebi:57540), C21H26N7O14P2, charge -1, SMILES NC(=O)C1=CC=C[N+]([C@@H]2O[C@H](COP(=O)([O-])OP(=O)([O-])OC[C@H]3O[C@@H](N4C=NC5=C4N=CN=C5N)[C@H](O)[C@@H]3O)[C@@H](O)[C@H]2O)=C1
- H2O (WATER; mnx:WATER), H2O, charge 0, SMILES [H]O[H]
EC numbers: 1.1.1.132 (GDP-mannose 6-dehydrogenase)

The same reaction in each source database:
- KEGG R00880 (GDP-D-mannose:NAD+ 6-oxidoreductase): GDP-mannose + H2O + 2 NAD+ <=> GDP-D-mannuronate + 2 NADH + 2 H+
- MetaCyc GDP-MANNOSE-6-DEHYDROGENASE-RXN: GDP-alpha-D-mannose + 2 NAD+ + H2O => 3 H+ + GDP-alpha-D-mannuronate + 2 NADH
- Rhea 21728: GDP-alpha-D-mannose + 2 NAD(+) + H2O = GDP-alpha-D-mannuronate + 2 NADH + 3 H(+)
- ModelSEED rxn00638 (GDP-D-mannose:NAD+ 6-oxidoreductase; GDP-mannose 6-dehydrogenase; GDP-mannose dehydrogenase; R00880; gdp-mannose 6-dehydrogenase; guanosine diphospho-D-mannose dehydrogenase; guanosine diphosphomannose dehydrogenase): H2O + 2 NAD + GDP-mannose = 2 NADH + 3 H+ + GDP-D-mannuronate
